# Amineptine (INN)
KEGG drug D07335
Also called: Survector (TN)

Properties:
* Formula: C22H27NO2
* Exact mass: 337.2042
* Mol weight: 337.45

Efficacy:
* Antidepressant

Class:
* Neuropsychiatric agent
* DG01730  Non-selective monoamine reuptake inhibitor
* DG01728  Tricyclic antidepressant

Classification:
* Anatomical Therapeutic Chemical (ATC) classification > N NERVOUS SYSTEM > N06 PSYCHOANALEPTICS > N06A ANTIDEPRESSANTS > N06AA Non-selective monoamine reuptake inhibitors > N06AA19 Amineptine
* Drug groups > Neuropsychiatric agent > DG01730  Non-selective monoamine reuptake inhibitor
* Drug groups > Neuropsychiatric agent > DG01728  Tricyclic antidepressant
* Narcotics and psychotropics in Japan [br08308.html] > Narcotics by Cabinet Order Article 1 (163 substances)

Comment:
* ATC code: N06AA19

Cross-references:
* CAS: 57574-09-1
* PubChem: 51091672
* ChEBI: 32499
* LigandBox: D07335
* J-GLOBAL: J11.860E
